Pathway figure: Human purine metabolism
Paper: Identification of cancer mechanisms through computational systems modeling. Zhen Qi, et al. Transl Cancer Res. ;3(3):233-242. PMC4673678, Figure 1

Caption: Human purine metabolism. Human purine metabolism constitutes a very important and complex metabolic pathway. It contains a de novo synthesis pathway (red arrows) and salvage pathways (green arrows) for purine bases. Reactions are represented with arrows. Metabolites are shown in dashed boxes and enzymes are annotated as italic EC numbers. lists enzyme names and their abbreviations. The map is adapted from Curto’s work (–). Regulations are omitted for a clearer visualization. PRPP, phosphoribosylpyrophosphate; IMP, inosine monophosphate; S-AMP, adenylosuccinate; Ado, adenosine; AMP, adenosine monophosphate; ADP, adenosine diphosphate; ATP, adenosine triphosphate; SAM, S-adenosyl-L-methionine; Ade, adenine; XMP, xanthosine monophosphate; GMP, guanosine monophosphate; GDP, guanosine diphosphate; GTP, guanosine triphosphate; dAdo, deoxyadenosine; dAMP, deoxyadenosine monophosphate; dADP, deoxyadenosine diphosphate; dATP, deoxyadenosine triphosphate; dGMP, deoxyguanosine monophosphate; dGDP, deoxyguanosine diphosphate; dGTP, deoxyguanosine triphosphate; RNA, ribonucleic acid; DNA, deoxyribonucleic acid; HX, hypoxanthine; Ino, inosine; dIno, deoxyinosine; Xa, xanthine; Gua, guanine; Guo, guanosine; dGuo, deoxyguanosine; UA, uric acid; R5P, ribose-5-phosphate.
